1-phenyl-3-dimethylamino-1,2,3,4-tetrahydronaphthalene
Rattus norvegicus, Comparative Toxicogenomics Database, MeSH C084981

Interactions in context:
- 1-phenyl-3-dimethylamino-1,2,3,4-tetrahydronaphthalene analog binds to and results in increased activity of HRH1 protein (PMID 10661506)
- [1-phenyl-3-dimethylamino-1,2,3,4-tetrahydronaphthalene analog binds to and results in increased activity of HRH1 protein] promotes the reaction [TH protein results in increased chemical synthesis of Dopamine] (PMID 10661506)
- 1-phenyl-3-dimethylamino-1,2,3,4-tetrahydronaphthalene analog promotes the reaction [TH protein results in increased chemical synthesis of Dopamine] (PMID 10661506)
- Triprolidine inhibits the reaction [1-phenyl-3-dimethylamino-1,2,3,4-tetrahydronaphthalene analog promotes the reaction [TH protein results in increased chemical synthesis of Dopamine]] (PMID 10661506)
